Text mining of the figure suggests these Homo sapiens genes: PRC1, TET2, SF3B1, RUNX1, DNMT3A, SRSF2, ASXL1, STAG2, EZH2, IDH2, IDH1, ZRSR2, BCOR

Caption: Approximately 90% of patients with MDS will have at least one mutation in one of the genes involved in DNA methylation, RNA splicing, chromatin modification, or in the other category. The other category include genes involved in DNA damage and stress response pathway, transcriptional regulation, RAS/RAF/MEK/ERK pathway, and sister chromatid separation (cohesion complex). Each of the genes underlined are typically reported as being present in 10% or more cases of MDS.
Paper: Myelodysplastic syndromes: updates and nuances. Kim-Hien T. Dao. Med Clin North Am. ;101(2):333-350. PMC5358800, F1
Pathway figure: Myelodysplastic syndromes: updates and nuances
